Caption: Reduction of the α,β-unsaturated lactone in diverse coumarins using the ex vivo human fecal cultures. (A–H) Extracted ion chromatograms (XICs) of coumarins (black traces) and their metabolites (red traces) following 24 h incubation with ex vivo fecal cultures compared to coumarins in uninoculated media. Traces are normalized to facilitate direct comparison of peak height in the uninoculated media to the fermentation extract for each m/z. Metabolites annotated only by MS and MS/MS are labeled with *asterisks*. Chromatographic standards were used for panels (A–C, H). Proposed gut microbial biotransformation pathways of each coumarin are shown to the right. Metabolites confirmed by reference standards are shown with solid arrows, and metabolites annotated from MS and MS/MS spectra are shown with dashed arrows. (I) The microbiome can reduce the unsubstituted α,β-unsaturated lactone of coumarins to yield a dihydrocoumarin, which undergoes spontaneous hydrolysis to yield a free acid
Paper: The Human Gut
Microbiome Metabolizes Diverse Bioactive
Coumarins via α,β-Unsaturated Lactone Reduction. Gabrielle Mingolelli, et al. J Nat Prod. 2026 Apr 28;89(5). PMC13200227, F2
Pathway figure: Reduction of the A,Beta-unsaturated lactone in diverse coumarins using the ex vivo human fecal cultures
